Alcohol dehydrogenase class-3 (ADH5, UniProt P11766)

Organism: Homo sapiens
Cofactors: 4 Zinc
EC: 1.1.1.1; 1.1.1.-; 1.1.1.284
Copies in the complex: 2

Function:
Class-III ADH is remarkably ineffective in oxidizing ethanol, but it readily catalyzes the oxidation of long-chain primary alcohols and the oxidation of S-(hydroxymethyl) glutathione.

Reactions catalysed:
Aldophosphamide => Alcophosphamide